MNXR116756: RXN-11169.c

Reaction: demethylmenaquinone-12 (MNXM17201) + a reduced two electron carrier (MNXM36) = 2-demethylmenaquinol-12 (MNXM8525) + Acceptor (MNXM8975)
Not balanced or not checked.
Compounds:
- demethylmenaquinone-12 (MNXM17201; chebi:183114), C70H102O2, charge 0, SMILES CC(C)=CCC/C(C)=C/CC/C(C)=C/CC/C(C)=C/CC/C(C)=C/CC/C(C)=C/CC/C(C)=C/CC/C(C)=C/CC/C(C)=C/CC/C(C)=C/CC/C(C)=C/CC/C(C)=C/CC1=CC(=O)C2=C(C=CC=C2)C1=O
- a reduced two electron carrier (MNXM36; metacycM:Donor-H2), H4*, charge 0, SMILES [H][*]([H])([H])[H]
- 2-demethylmenaquinol-12 (MNXM8525; chebi:84551), C70H104O2, charge 0, SMILES CC(C)=CCC/C(C)=C/CC/C(C)=C/CC/C(C)=C/CC/C(C)=C/CC/C(C)=C/CC/C(C)=C/CC/C(C)=C/CC/C(C)=C/CC/C(C)=C/CC/C(C)=C/CC/C(C)=C/CC1=CC(O)=C2C=CC=CC2=C1O
- Acceptor (MNXM8975; keggC:C00028)

The same reaction in each source database:
- MetaCyc RXN-11169: demethylmenaquinol-12 + an oxidized electron carrier = 2-demethylmenaquinone-12 + a reduced two electron carrier
- ModelSEED rxn21455 (RXN-11169.c): Acceptor + demethylmenaquinol-12 = DMK-12 + Donor-H2
